Reaction: Unknown + NADP(+) + H2O = 4-Acetylpyridine + O2 + NADPH
Not balanced or not checked.
Compounds:
- Unknown (MNXM1104963; sabiorkM:7)
- NADP(+) (MNXM5; chebi:58349), C21H25N7O17P3, charge -3, SMILES NC(=O)C1=CC=C[N+]([C@@H]2O[C@H](COP(=O)([O-])OP(=O)([O-])OC[C@H]3O[C@@H](N4C=NC5=C4N=CN=C5N)[C@H](OP(=O)([O-])[O-])[C@@H]3O)[C@@H](O)[C@H]2O)=C1
- H2O (WATER; mnx:WATER), H2O, charge 0, SMILES [H]O[H]
- 4-Acetylpyridine (MNXM166307; sabiorkM:27486), C7H7NO, charge 0, SMILES CC(=O)C1=CC=NC=C1
- O2 (MNXM735438; chebi:15379), O2, charge 0, SMILES O=O
- NADPH (MNXM738702; chebi:57783), C21H26N7O17P3, charge -4, SMILES NC(=O)C1=CN([C@@H]2O[C@H](COP(=O)([O-])OP(=O)([O-])OC[C@H]3O[C@@H](N4C=NC5=C4N=CN=C5N)[C@H](OP(=O)([O-])[O-])[C@@H]3O)[C@@H](O)[C@H]2O)C=CC1

The same reaction in each source database:
- SABIO-RK: H+ + NADPH + O2 + 4-Acetylpyridine = Unknown + H2O + NADP+

Names: 4-hydroxyacetophenone monooxygenase
EC numbers: 1.14.13.84 (4-hydroxyacetophenone monooxygenase)
Source identifiers: SABIO-RK 12213
MetaNetX MNXR131162
